Organism: Mus musculus

Ligands in cell-cell communication lists:
Allopregnanolone: listed by MEBOCOST; metabolite receptor
GABA (made or released through Gad1+Gad2+Slc32a1): listed by NeuronChatDB; Neurotransmitter
Nptn (Neuroplastin): listed by NicheNet v1; predicted
Tetrahydrodeoxycorticosterone: listed by MEBOCOST; metabolite receptor
Zinc: listed by MEBOCOST; metabolite receptor
gamma-Aminobutyric acid: listed by MEBOCOST; metabolite receptor; PMID 30891080

Receptor: Gabra1
Protein name: Gamma-aminobutyric acid receptor subunit alpha-1